Geranyl diphosphate biosynthesis in Candida albicans (strain SC5314 / ATCC MYA-2876) (Yeast)

Class: Isoprenoid biosynthesis

Sub-pathway: geranyl diphosphate from dimethylallyl diphosphate and isopentenyl diphosphate
Step 1 of 1: Farnesyl pyrophosphate synthase, gene ERG20 (CAALFM_C204580WA), UniProt A0A1D8PH78, EC 2.5.1.10, 2.5.1.1
  isopentenyl diphosphate + dimethylallyl diphosphate => (2E)-geranyl diphosphate + diphosphate [RHEA:22408] PMID:14653518
  isopentenyl diphosphate + (2E)-geranyl diphosphate => (2E,6E)-farnesyl diphosphate + diphosphate [RHEA:19361] PMID:14653518
  Cofactors: Mg(2+)
  Function: Farnesyl pyrophosphate synthase; part of the second module of ergosterol biosynthesis pathway that includes the middle steps of the pathway (PubMed:14653518). ERG20 catalyzes the sequential condensation of isopentenyl pyrophosphate with dimethylallyl pyrophosphate, and then with the resultant geranylpyrophosphate to the ultimate product farnesyl pyrophosphate (PubMed:14653518). The second module is carried out in the vacuole and involves the formation of farnesyl diphosphate, which is also an important intermediate in the biosynthesis of ubiquinone, dolichol, heme and prenylated proteins. Activity by the mevalonate kinase ERG12 first converts mevalonate into 5-phosphomevalonate. 5-phosphomevalonate is then further converted to 5-diphosphomevalonate by the phosphomevalonate kinase ERG8. The diphosphomevalonate decarboxylase MVD then produces isopentenyl diphosphate. The isopentenyl-diphosphate delta-isomerase IDI1 then catalyzes the 1,3-allylic rearrangement of the homoallylic substrate isopentenyl (IPP) to its highly electrophilic allylic isomer, dimethylallyl diphosphate (DMAPP). Finally the farnesyl diphosphate synthase ERG20 catalyzes the sequential condensation of isopentenyl pyrophosphate with dimethylallyl pyrophosphate, and then with the resultant geranylpyrophosphate to the ultimate product farnesyl pyrophosphate (Probable).
  Evidence for the pathway: experimental (PMID:14653518)
